Organism: Pseudomonas aeruginosa PAO1
Location: Cytoplasmic Membrane
General function: positive regulation of hydrolase activity, regulation of arginine catabolic process, regulation of transcription, DNA-templated
Specific function: sequence-specific DNA binding transcription factor activity

## Gene Ontology
Function: sequence-specific DNA binding transcription factor activity
Process: positive regulation of hydrolase activity; regulation of arginine catabolic process; regulation of transcription, DNA-templated

Protein: GbuR (gbuR, PA1422)